# Dolastatin 11
KEGG compound C16905

Properties
Formula: C50H80N8O12
Exact mass: 984.5896
Mol weight: 985.2166

Cross-references
CAS: 111517-68-1
PubChem: 135626078
